N-(2-pyridone-6-yl)-N',N'-di-n-propylformamidine
Mus musculus, Comparative Toxicogenomics Database, MeSH C067181

N-(2-pyridone-6-yl)-N',N'-di-n-propylformamidine results in decreased activity of protein:
- Comt (PMID 20726980)
